# MAJIN
Organism: Homo sapiens
Identifier: Q3KP22
Protein name: Membrane-anchored junction protein

Regulation collected from pathway and interaction resources:
SUN1 (SUN domain-containing protein 1) activates MAJIN [SIGNOR; PMID 33015044]
FOXP3 (Forkhead box protein P3) regulates transcription of MAJIN [HTRIdb; PMID 20554955]
Binding partners, no direction known: TERB2 [HINT, HuRI; PMID 30559341, 30718482]

Intercellular roles and location: intracellular, transmembrane